MNXR131675: reaction in the MetaNetX namespace

Reaction: S-adenosyl-L-homocysteine (MNXM1102167) + WGGYSR(omega-N-monomethylarginine)GGYGGW (MNXM165233) = (S)-S-adenosyl-L-methionine (MNXM1363766) + WGGYSRGGYGGW (MNXM169421)
Not balanced or not checked.
Compounds:
- S-adenosyl-L-homocysteine (MNXM1102167; chebi:57856), C14H20N6O5S, charge 0, SMILES NC1=NC=NC2=C1N=CN2[C@@H]1O[C@H](CSCC[C@H]([NH3+])C(=O)[O-])[C@@H](O)[C@H]1O
- WGGYSR(omega-N-monomethylarginine)GGYGGW (MNXM165233; sabiorkM:28262)
- (S)-S-adenosyl-L-methionine (MNXM1363766; chebi:142094), C15H23N6O5S, charge 1, SMILES C[S@@+](CC[C@H]([NH3+])C(=O)[O-])C[C@H]1O[C@@H](N2C=NC3=C2N=CN=C3N)[C@H](O)[C@@H]1O
- WGGYSRGGYGGW (MNXM169421; sabiorkM:28263)
EC numbers: 2.1.1

The same reaction in each source database:
- SABIO-RK 13010: S-Adenosyl-L-methionine + WGGYSRGGYGGW = S-Adenosyl-L-homocysteine + WGGYSR(omega-N-monomethylarginine)GGYGGW
